Proposed biosynthetic pathway for compounds 1–8
Characterization of Eight Novel Spiroleptosphols from Fusarium avenaceum. Klaus Ringsborg Westphal, et al. Molecules. 2019 Oct;24(19):3498. PMC6804164, Figure 6

Proposed biosynthetic pathway for compounds 1–8. All faded structures (a–h) are hypothetical intermediates which were not observed in this study. Red brackets indicate unstable intermediates or equilibria between compounds existing simultaneously. Equilibrium and reaction arrows are connected to the curved arrows of the respective color.
